adhesion G protein-coupled receptor A1
KEGG ortholog K08460
Symbol: ADGRA1, GPR123

Functional classification
KEGG Orthology (KO) > Brite Hierarchies > Protein families: metabolism > Peptidases and inhibitors
KEGG Orthology (KO) > Brite Hierarchies > Protein families: signaling and cellular processes > G protein-coupled receptors
Peptidases and inhibitors > Mixed peptidases > Family P2
G protein-coupled receptors > Adhesion receptor family > Others

Genes in model organisms
Homo sapiens (human): ADGRA1
Mus musculus (house mouse): Adgra1
Rattus norvegicus (rat): Adgra1
Danio rerio (zebrafish): adgra1a

References
Lagerstrom MC et al. The evolutionary history and tissue mapping of GPR123: specific CNS expression pattern predominantly in thalamic nuclei and regions containing large pyramidal cells. J Neurochem 100:1129-42 (2007) doi:10.1111/j.1471-4159.2006.04281.x
